Organism: Homo sapiens

Regulation collected from pathway and interaction resources:
SRC (Proto-oncogene tyrosine-protein kinase Src) activates [this gene product] [Adhesome, HPRD, Kinexus, PhosphoPoint, PhosphoSite, RLIMS-P, Wang, iPTMnet; PMID 11113628, 12637538, 10362514, 21126580, 11274246]
[this gene product] ([this gene product]) acts on [this gene product] [Kinexus; PMID 11741879, 15755722, 16563698]
ABL1 (Tyrosine-protein kinase ABL1) acts on [this gene product] [Adhesome, DOMINO, Kinexus, SPIKE; PMID 17474147, 12637538]
PRKCA (Protein kinase C alpha type) acts on [this gene product] [Kinexus; PMID 10867018, 11741879]
PRKCD (Protein kinase C delta type) acts on [this gene product] [Kinexus, REACH; PMID 11741879, 21696630]
JAK2 (Tyrosine-protein kinase JAK2) acts on [this gene product] [HPRD, PhosphoPoint; PMID 12007403]
PRKCH (Protein kinase C eta type) acts on [this gene product] [Kinexus; PMID 11741879]
PRKCH (PRKCH upstream open reading frame 2) acts on [this gene product] [Kinexus; PMID 11741879]
PRKX (cAMP-dependent protein kinase catalytic subunit PRKX) activates [this gene product] [PhosphoSite, REACH, SIGNOR, Sparser, dbPTM, iPTMnet; PMID 17980165]
PTK2 (Focal adhesion kinase 1) acts on [this gene product] [Adhesome, HPRD, InnateDB, PhosphoPoint; PMID 11113628]
SP1 (Transcription factor Sp1) activates [this gene product] [SPIKE; PMID 17890878]
Signalling regulators without a cited paper, each activates [this gene product]: CXCR2 [Wang]
Signalling regulators without a cited paper, each inhibits [this gene product]: FLII, LCN2 [Wang]
Signalling regulators without a cited paper, each acts on [this gene product]: PRKACA [PhosphoSite, iPTMnet]
CTNNB1 (Catenin beta-1) induces transcription of [this gene product] [TFactS; PMID 12048202]
MZF1 (Myeloid zinc finger 1) induces transcription of [this gene product] [ExTRI, NTNU.Curated; PMID 15770226]
RXRB (Retinoic acid receptor RXR-beta) induces transcription of [this gene product] [ExTRI, NTNU.Curated; PMID 15291740]
THRB (Thyroid hormone receptor beta) induces transcription of [this gene product] [NTNU.Curated; PMID 15291740]
hsa-miR-182-5p targets the mRNA of [this gene product] [miRTarBase; PMID 32724471]
hsa-miR-20;hsa-miR-20a targets the mRNA of [this gene product] [miRTarBase; PMID 23344677]
Phosphorylation at Ser249 by PRKCA [KEA; PMID 10867018]
Phosphorylation at Ser4166 by PRKX [PhosphoSite, REACH, SIGNOR, Sparser, dbPTM; PMID 17980165]
Phosphorylation at Tyr4237 by SRC [PhosphoSite, RLIMS-P; PMID 11274246]
Phosphorylation at Ser4252 by PRKACA [PhosphoSite]
Binding partners, no direction known: ACTN1 [Adhesome, HPRD; PMID 11113628]; ATF7IP [HPRD, SPIKE; PMID 15231748]; BCAR1 [Adhesome, HPRD; PMID 11113628]; FYN [Adhesome, DOMINO, SPIKE; PMID 17474147]; ITGA5 [Adhesome, Wang; PMID 10532593]; ITGB1 [Adhesome, Wang; PMID 10532593]; PKD2 [DIP, HINT, HPRD, IntAct, Lit-BM-17, MPPI; PMID 19556541, 21642537, 10097141, 11901144, 20168298, 21126580, 30093605, 9192675]; PXN [Adhesome, HPRD; PMID 11113628]; TLN1 [Adhesome, HPRD, Wang; PMID 11113628]; VCL [Adhesome, HPRD, Wang; PMID 11113628]; VIM [Adhesome, HPRD; PMID 11581269]

Intercellular roles and location: cell surface, extracellular, intracellular, ion channel, plasma membrane, receptor, secreted, transmembrane, transporter

Target: PKD1
Identifier: P98161
Protein name: Polycystin-1